wingless-type MMTV integration site family, member 16
KEGG ortholog K01558
Symbol: WNT16

Pathways
  mTOR signaling pathway (map04150)
  Wnt signaling pathway (map04310)
  Hippo signaling pathway (map04390)
  Cadherin signaling (map04519)
  Signaling pathways regulating pluripotency of stem cells (map04550)
  Melanogenesis (map04916)
  Cushing syndrome (map04934)
  Alzheimer disease (map05010)
  Pathways of neurodegeneration - multiple diseases (map05022)
  Human papillomavirus infection (map05165)
  Pathways in cancer (map05200)
  Transcriptional misregulation in cancer (map05202)
  Proteoglycans in cancer (map05205)
  Basal cell carcinoma (map05217)
  Breast cancer (map05224)
  Hepatocellular carcinoma (map05225)
  Gastric cancer (map05226)

Functional classification
  KEGG Orthology (KO) > Brite Hierarchies > Protein families: signaling and cellular processes > Glycosaminoglycan binding proteins
  Glycosaminoglycan binding proteins > Heparan sulfate / Heparin > Morphogens

Genes in model organisms
  Homo sapiens (human): WNT16
  Mus musculus (house mouse): Wnt16
  Caenorhabditis elegans (nematode): egl-20
  Rattus norvegicus (rat): Wnt16
  Danio rerio (zebrafish): wnt16

Cross-references
  GO: 0005109

References
  Fear MW et al. Wnt-16a, a novel Wnt-16 isoform, which shows differential expression in adult human tissues. Biochem Biophys Res Commun 278:814-20 (2000) doi:10.1006/bbrc.2000.3852
